Organism: Shewanella putrefaciens CN-32
Source: RegPrecise 3
Regulator type: Transcription factor
Size: 2 genes in 1 operons
Method: comparative genomics reconstruction; positions are relative to the first gene's start codon

Regulated operons:
Operon PF01654-PF02322
  Site: ATCTGTTATAGCCCA-(9)-TTCTGTGTCTGTTAT at -160 (score 8.6)
  PF01654 (Sputcn32_0930): Cytochrome d ubiquinol oxidase subunit I (EC 1.10.3.-)
  PF02322 (Sputcn32_0929): Cytochrome d ubiquinol oxidase subunit II (EC 1.10.3.-)

Regulon: YdcR regulon
Regulator family: GntR/MocR
Regulator locus tag: Sputcn32_0931
Regulog: YdcR - Shewanellaceae
